Reaction: Diglyceride (MNXM162267) + ATP (MNXM3) = Phosphatidate(2-) (MNXM162299) + ADP (MNXM40333)
Not balanced or not checked.

The same reaction in each source database:
- BiGG: ADP C10H12N5O10P2 + H+ + Phosphatidate(2-) = ATP C10H12N5O13P3 + Diglyceride

Names: Diacylglycerol phosphate kinase (cho)

Source identifiers: BiGG DAGK_cho, BiGG DAGKn_cho
MetaNetX MNXR97112
